fzd4
Organism: Xenopus tropicalis

Ligands in cell-cell communication lists:
- fstl1: listed by ConnectomeDB2025; inferred from the human pair; PMID 35525270
- myoc: listed by ConnectomeDB2025; inferred from the human pair; PMID 19188438
- ndp: listed by ConnectomeDB2025; inferred from the human pair; PMID 15035989, 24186977
- tsku (Tsukushi): listed by ConnectomeDB2025; inferred from the human pair; PMID 21856951
- wnt1: listed by ConnectomeDB2025; inferred from the human pair; PMID 28733458
- wnt10b: listed by ConnectomeDB2025; inferred from the human pair; PMID 27458145
- wnt2: listed by ConnectomeDB2025; inferred from the human pair; PMID 18302287
- wnt2b: listed by ConnectomeDB2025; inferred from the human pair; PMID 21856951, 31359032
- wnt3: listed by ConnectomeDB2025; inferred from the human pair; PMID 28733458
- wnt3a: listed by ConnectomeDB2025; inferred from the human pair; PMID 25605717, 27458145, 28733458, 30304675
- wnt4: listed by ConnectomeDB2025; inferred from the human pair; PMID 25605717
- wnt5a: listed by ConnectomeDB2025; PMID 10990458, 25605717, 27458145, 28546512
- wnt5b: listed by ConnectomeDB2025; inferred from the human pair; PMID 25605717
- wnt6: listed by ConnectomeDB2025; inferred from the human pair; PMID 31618077
- wnt7a: listed by ConnectomeDB2025; inferred from the human pair; PMID 27458145, 30304675
- wnt7b: listed by ConnectomeDB2025; inferred from the human pair; PMID 28733458
- wnt8a: listed by ConnectomeDB2025; inferred from the human pair; PMID 28733458
- wnt8b: listed by ConnectomeDB2025; inferred from the human pair; PMID 28733458
- wnt9a: listed by ConnectomeDB2025; inferred from the human pair; PMID 28733458
- wnt9b: listed by ConnectomeDB2025; inferred from the human pair; PMID 28733458